Signed pathway graph from Reactome. Organism: Homo sapiens.

BLOC-1 Complex is a complex of DTNBP1, TXNDC5, PLDN, BLOC1S3, CNO, BLOC1S1, NAPA
Cargo:AP-1:Beta-arrestin:Clathrin Triskelion:Vamp Complex is a complex of GTP, Cargo:AP-1:Beta-arrestin:Vamp:Clathrin Triskelion:Dynamin:Endophilin Complex
HSC70:Auxillin Complex is a complex of Cargo:AP-1:Beta-arrestin:Clathrin Triskelion:Vamp Complex, ATP, HSC70:Auxillin Complex
ADP is released or formed from Cargo:AP-1:Beta-arrestin:Clathrin Triskelion:Vamp Complex, ATP, HSC70:Auxillin Complex
Clathrin is a complex of Cargo:AP-1:Beta-arrestin:Clathrin Triskelion:Vamp Complex, ATP, HSC70:Auxillin Complex
AP-1 Complex is a complex of Cargo:AP-1:Beta-arrestin:Clathrin Triskelion:Vamp Complex, ATP, HSC70:Auxillin Complex
ARRB1 is released or formed from Cargo:AP-1:Beta-arrestin:Clathrin Triskelion:Vamp Complex, ATP, HSC70:Auxillin Complex
Cargo:AP-1:Arf1-GTP:beta-Arrestin-1:Vamp Complex is a complex of AP-1 Complex, Arf1-GTP, ARRB1
SH3GL2 is released or formed from GTP, Cargo:AP-1:Beta-arrestin:Vamp:Clathrin Triskelion:Dynamin:Endophilin Complex
Cargo:AP-1:Beta-arrestin:Vamp:Clathrin Triskelion:Dynamin:Endophilin Complex is a complex of UniProt:P50570-1 DNM2, Clathrin, Cargo:AP-1:Arf1-GTP:beta-Arrestin-1:Vamp Complex, SH3GL2
GDP is released or formed from GTP, Cargo:AP-1:Beta-arrestin:Vamp:Clathrin Triskelion:Dynamin:Endophilin Complex
UniProt:P50570-1 DNM2 is released or formed from GTP, Cargo:AP-1:Beta-arrestin:Vamp:Clathrin Triskelion:Dynamin:Endophilin Complex
phosphate is released or formed from GTP, Cargo:AP-1:Beta-arrestin:Vamp:Clathrin Triskelion:Dynamin:Endophilin Complex, UniProt:P50570-1 DNM2, Clathrin, Cargo:AP-1:Arf1-GTP:beta-Arrestin-1:Vamp Complex, SH3GL2, Cargo:AP-1:Beta-arrestin:Clathrin Triskelion:Vamp Complex, ATP, HSC70:Auxillin Complex
Arf1-GDP is a complex of UniProt:P50570-1 DNM2, Clathrin, Cargo:AP-1:Arf1-GTP:beta-Arrestin-1:Vamp Complex, SH3GL2

Genes (10): ARRB1, BLOC1S1, BLOC1S3, BLOC1S4, BLOC1S6, DNM2, DTNBP1, NAPA, SH3GL2, TXNDC5

Pathway: Golgi Associated Vesicle Biogenesis